Particulate Matter (part 11 of 42)
Mus musculus, Comparative Toxicogenomics Database, MeSH D052638

- 2-(2-amino-3-methoxyphenyl)-4H-1-benzopyran-4-one inhibits the reaction [Tobacco Smoke Pollution promotes the reaction [Particulate Matter results in increased expression of EGR1 mRNA]] (PMID 22178768)
- [Air Pollutants results in increased abundance of Particulate Matter] which results in decreased expression of EGR1 mRNA (PMID 39002939)
- EGR1 protein affects the reaction [Particulate Matter promotes the reaction [Tobacco Smoke Pollution results in increased expression of IL6 mRNA]] (PMID 22178768)
- EGR1 protein affects the reaction [Particulate Matter results in increased expression of IL6 mRNA] (PMID 29787794)
- EGR1 protein affects the reaction [Particulate Matter results in increased expression of IL6 protein] (PMID 29787794)
- EGR1 protein affects the reaction [Particulate Matter results in increased expression of MUC5AC mRNA] (PMID 29787794)
- EGR1 protein affects the reaction [Particulate Matter results in increased expression of MUC5AC protein] (PMID 29787794)
- EGR1 protein affects the reaction [Tobacco Smoke Pollution promotes the reaction [Particulate Matter results in increased expression of IL6 mRNA]] (PMID 22178768)
- Particulate Matter promotes the reaction [Tobacco Smoke Pollution results in increased expression of EGR1 mRNA] (PMID 22178768)
- Particulate Matter promotes the reaction [Tobacco Smoke Pollution results in increased expression of EGR1 protein] (PMID 22178768)
- SB 203580 inhibits the reaction [Particulate Matter promotes the reaction [Tobacco Smoke Pollution results in increased expression of EGR1 mRNA]] (PMID 22178768)
- SB 203580 inhibits the reaction [Tobacco Smoke Pollution promotes the reaction [Particulate Matter results in increased expression of EGR1 mRNA]] (PMID 22178768)
- Tobacco Smoke Pollution promotes the reaction [Particulate Matter results in increased expression of EGR1 mRNA] (PMID 22178768)
- Tobacco Smoke Pollution promotes the reaction [Particulate Matter results in increased expression of EGR1 protein] (PMID 22178768)
- [Air Pollutants results in increased abundance of Particulate Matter] which results in increased expression of EGR2 mRNA (PMID 36008994)
- [Air Pollutants results in increased abundance of Particulate Matter] which results in increased expression of EHD1 mRNA (PMID 36008994)
- [Vehicle Emissions results in increased abundance of Particulate Matter] which results in increased expression of EHD1 mRNA (PMID 31568751)
- [Particulate Matter results in increased abundance of Nitrates] which results in increased expression of EHD3 mRNA (PMID 35964746)
- [Particulate Matter results in increased abundance of Nitrates] which results in increased expression of EHD4 mRNA (PMID 35964746)
- Melatonin inhibits the reaction [[Particulate Matter co-treated with Dietary Fats] results in decreased expression of EHMT2 protein] (PMID 37994397)
- [Particulate Matter co-treated with Dietary Fats] results in decreased expression of EHMT2 protein (PMID 37994397)
- [Particulate Matter results in increased abundance of Nitrates] which results in increased expression of EHMT2 mRNA (PMID 35964746)
- [Particulate Matter results in increased abundance of Nitrates] which results in increased expression of EIF1AX mRNA (PMID 35964746)
- [Particulate Matter results in increased abundance of Nitrates] which results in increased expression of EIF1B mRNA (PMID 35964746)
- [Air Pollutants results in increased abundance of Particulate Matter] which results in increased expression of EIF2AK2 mRNA (PMID 29883952)
- [Air Pollutants results in increased abundance of Particulate Matter] which results in increased expression of EIF2AK4 mRNA (PMID 32579111)
- [Particulate Matter results in increased abundance of Nitrates] which results in increased expression of EIF2B4 mRNA (PMID 35964746)
- [Particulate Matter results in increased abundance of Nitrates] which results in increased expression of EIF2B5 mRNA (PMID 35964746)
- [Air Pollutants results in increased abundance of Particulate Matter] which results in increased expression of EIF2S3X mRNA (PMID 39180775)
- [Air Pollutants results in increased abundance of Particulate Matter] which results in decreased expression of EIF2S3Y mRNA (PMID 39002939)
- [Particulate Matter results in increased abundance of Nitrates] which results in increased expression of EIF3A mRNA (PMID 35964746)
- [Particulate Matter results in increased abundance of Nitrates] which results in increased expression of EIF3B mRNA (PMID 35964746)
- [Particulate Matter results in increased abundance of Nitrates] which results in increased expression of EIF3D mRNA (PMID 35964746)
- [Particulate Matter results in increased abundance of Nitrates] which results in increased expression of EIF3F mRNA (PMID 35964746)
- [Particulate Matter results in increased abundance of Nitrates] which results in increased expression of EIF3G mRNA (PMID 35964746)
- [Particulate Matter results in increased abundance of Nitrates] which results in increased expression of EIF3H mRNA (PMID 35964746)
- [Particulate Matter results in increased abundance of Nitrates] which results in increased expression of EIF3I mRNA (PMID 35964746)
- [Particulate Matter results in increased abundance of Nitrates] which results in increased expression of EIF3L mRNA (PMID 35964746)
- [Air Pollutants results in increased abundance of Particulate Matter] which results in increased expression of EIF4A2 mRNA (PMID 32579111)
- [Particulate Matter results in increased abundance of Nitrates] which results in increased expression of EIF4A3 mRNA (PMID 35964746)
- [Particulate Matter results in increased abundance of Nitrates] which results in increased expression of EIF4B mRNA (PMID 35964746)
- [Particulate Matter results in increased abundance of Nitrates] which results in increased expression of EIF4E mRNA (PMID 35964746)
- [Air Pollutants results in increased abundance of Particulate Matter] which results in increased expression of EIF4E3 mRNA (PMID 29883952)
- [Particulate Matter results in increased abundance of Nitrates] which results in increased expression of EIF4EBP1 mRNA (PMID 35964746)
- [Air Pollutants results in increased abundance of Particulate Matter] which results in increased expression of EIF4G1 mRNA (PMID 32579111)
- [Particulate Matter results in increased abundance of Nitrates] which results in increased expression of EIF4G1 mRNA (PMID 35964746)
- [Particulate Matter results in increased abundance of Nitrates] which results in increased expression of EIF4G2 mRNA (PMID 35964746)
- [Particulate Matter results in increased abundance of Nitrates] which results in increased expression of EIF4H mRNA (PMID 35964746)
- [Air Pollutants results in increased abundance of Particulate Matter] which results in increased expression of EIF5 mRNA (PMID 29883952, 32579111)
- [Particulate Matter results in increased abundance of Nitrates] which results in increased expression of EIF5B mRNA (PMID 35964746)
- [Soot results in increased abundance of Particulate Matter] which results in increased expression of EIF5B mRNA (PMID 37981204)
- [Particulate Matter results in increased abundance of Nitrates] which results in increased expression of EIF6 mRNA (PMID 35964746)
- [Particulate Matter results in increased abundance of Nitrates] which results in increased expression of EIPR1 mRNA (PMID 35964746)
- [Particulate Matter results in increased abundance of Nitrates] which results in increased expression of ELAVL1 mRNA (PMID 35964746)
- [Air Pollutants results in increased abundance of Particulate Matter] which results in increased expression of ELAVL4 mRNA (PMID 39002939)
- [Air Pollutants results in increased abundance of Particulate Matter] which results in increased expression of ELFN2 mRNA (PMID 32579111)
- [Particulate Matter results in increased abundance of Nitrates] which results in increased expression of ELK4 mRNA (PMID 35964746)
- [Air Pollutants results in increased abundance of Particulate Matter] which results in increased expression of ELL mRNA (PMID 32579111)
- [Air Pollutants results in increased abundance of Particulate Matter] which results in increased expression of ELL2 mRNA (PMID 36008994)
- [Air Pollutants results in increased abundance of Particulate Matter] which results in increased expression of ELL3 mRNA (PMID 32579111)
- [Particulate Matter results in increased abundance of Nitrates] which results in increased expression of ELOF1 mRNA (PMID 35964746)
- [Air Pollutants results in increased abundance of Particulate Matter] which results in decreased expression of ELOVL3 mRNA (PMID 24886175, 36858098)
- [nickel sulfate co-treated with Particulate Matter] results in decreased expression of ELOVL3 mRNA (PMID 23126276)
- [Air Pollutants results in increased abundance of Particulate Matter] which results in decreased expression of ELOVL6 mRNA (PMID 32780721)
- [Soot results in increased abundance of Particulate Matter] which results in increased expression of ELP1 mRNA (PMID 37981204)
- [Particulate Matter results in increased abundance of Nitrates] which results in increased expression of ELP2 mRNA (PMID 35964746)
- [Particulate Matter results in increased abundance of Nitrates] which results in increased expression of ELP3 mRNA (PMID 35964746)
- [Particulate Matter results in increased abundance of Nitrates] which results in increased expression of EMC10 mRNA (PMID 35964746)
- [Air Pollutants results in increased abundance of Particulate Matter] which results in increased expression of EMC2 mRNA (PMID 32579111)
- [Particulate Matter results in increased abundance of Nitrates] which results in increased expression of EMC3 mRNA (PMID 35964746)
- [Particulate Matter results in increased abundance of Nitrates] which results in increased expression of EMC4 mRNA (PMID 35964746)
- [Particulate Matter results in increased abundance of Nitrates] which results in increased expression of EMC6 mRNA (PMID 35964746)
- [Air Pollutants results in increased abundance of Particulate Matter] which results in increased expression of EMC7 mRNA (PMID 32579111)
- [Particulate Matter co-treated with Antigens, Dermatophagoides] results in increased expression of EMILIN2 mRNA (PMID 34051097)
- [Air Pollutants results in increased abundance of Particulate Matter] which results in decreased expression of EMP3 mRNA (PMID 32780721)
- [Air Pollutants results in increased abundance of Particulate Matter] which results in increased expression of ENAH mRNA (PMID 30682754)
- [Vehicle Emissions results in increased abundance of Particulate Matter] which results in decreased expression of ENC1 mRNA (PMID 31568751)
- [Air Pollutants results in increased abundance of Particulate Matter] which results in increased expression of ENO3 mRNA (PMID 32780721)
- [Air Pollutants results in increased abundance of Particulate Matter] which results in increased expression of ENPP1 mRNA (PMID 32579111)
- [Air Pollutants results in increased abundance of Particulate Matter] which results in increased expression of ENPP4 mRNA (PMID 36008994)
- [Air Pollutants results in increased abundance of Particulate Matter] which results in increased expression of ENSA mRNA (PMID 32579111)
- [Particulate Matter results in increased abundance of Nitrates] which results in increased expression of ENSA mRNA (PMID 35964746)
- [Air Pollutants results in increased abundance of Particulate Matter] which results in increased expression of ENTPD7 mRNA (PMID 32579111)
- [Air Pollutants results in increased abundance of Particulate Matter] which results in decreased expression of ENTREP2 mRNA (PMID 29883952)
- [Air Pollutants results in increased abundance of Particulate Matter] which results in increased expression of ENTREP2 mRNA (PMID 32579111)
- [Air Pollutants results in increased abundance of Particulate Matter] which results in decreased expression of ENTREP3 mRNA (PMID 29883952)
- [Air Pollutants results in increased abundance of Particulate Matter] which results in increased expression of ENTREP3 mRNA (PMID 32579111)
- [Air Pollutants results in increased abundance of Particulate Matter] promotes the reaction [EP300 protein binds to PER2 gene] (PMID 33241196)
- [Air Pollutants results in increased abundance of Particulate Matter] which results in increased expression of EP300 mRNA (PMID 32579111)
- [Air Pollutants results in increased abundance of Particulate Matter] which results in increased expression of EPB41L1 mRNA (PMID 32579111)
- [Particulate Matter results in increased abundance of Nitrates] which results in increased expression of EPB41L2 mRNA (PMID 35964746)
- [Air Pollutants results in increased abundance of Particulate Matter] which results in increased expression of EPB41L3 mRNA (PMID 30682754)
- [Air Pollutants results in increased abundance of Particulate Matter] which results in decreased expression of EPDR1 mRNA (PMID 34356074)
- [Air Pollutants results in increased abundance of Particulate Matter] which results in increased expression of EPHA1 mRNA (PMID 29883952)
- [Air Pollutants results in increased abundance of Particulate Matter] which results in increased expression of EPHA10 mRNA (PMID 32579111)
- [Air Pollutants results in increased abundance of Particulate Matter] which results in increased expression of EPHA8 mRNA (PMID 32579111)
- [Air Pollutants results in increased abundance of Particulate Matter] which results in decreased expression of EPHB6 mRNA (PMID 29883952)
- [Air Pollutants results in increased abundance of Particulate Matter] which results in increased expression of EPHB6 mRNA (PMID 32579111)
- [Vehicle Emissions results in increased abundance of Particulate Matter] which results in increased expression of EPHB6 mRNA (PMID 34429070)
- [Air Pollutants results in increased abundance of Particulate Matter] which results in decreased expression of EPHX1 mRNA (PMID 36008994)
- [Particulate Matter results in increased abundance of Nitrates] which results in increased expression of EPHX1 mRNA (PMID 35964746)
- [Air Pollutants results in increased abundance of Particulate Matter] which results in increased expression of EPHX2 mRNA (PMID 32579111)
- [Air Pollutants results in increased abundance of Particulate Matter] which results in decreased expression of EPM2A mRNA (PMID 36008994)
- [Air Pollutants results in increased abundance of Particulate Matter] which results in increased expression of EPN1 mRNA (PMID 32579111)
- [Air Pollutants results in increased abundance of Particulate Matter] which results in increased expression of EPX mRNA (PMID 20932730)
- [Air Pollutants results in increased abundance of Particulate Matter] which results in increased expression of ERAP1 mRNA (PMID 29883952)
- [ERBIN gene mutant form affects the susceptibility to Particulate Matter] which results in increased expression of ERBIN mRNA (PMID 21222557, 21222557)
- [Particulate Matter results in increased abundance of Nitrates] which results in increased expression of ERBIN mRNA (PMID 35964746)
- [Air Pollutants results in increased abundance of Particulate Matter] which results in increased expression of ERCC2 mRNA (PMID 32579111)
- [Air Pollutants results in increased abundance of Particulate Matter] which results in increased expression of ERCC6 mRNA (PMID 32579111)
- [Air Pollutants results in increased abundance of Particulate Matter] which results in increased expression of ERDR1X mRNA (PMID 34416640, 39180775)
- [Vehicle Emissions results in increased abundance of Particulate Matter] which affects the methylation of ERDR1X intron (PMID 30975218)
- [Air Pollutants results in increased abundance of Particulate Matter] which results in increased expression of EREG mRNA (PMID 30682754)
- [Particulate Matter results in increased abundance of Nitrates] which results in increased expression of ERGIC1 mRNA (PMID 35964746)
- [Particulate Matter results in increased abundance of Nitrates] which results in increased expression of ERGIC3 mRNA (PMID 35964746)
- [Air Pollutants results in increased abundance of Particulate Matter] which results in increased expression of ERH mRNA (PMID 32579111)
- [Particulate Matter results in increased abundance of Nitrates] which results in increased expression of ERH mRNA (PMID 35964746)
- [Vehicle Emissions results in increased abundance of Particulate Matter] which results in decreased expression of ERICH2 mRNA (PMID 34429070)
- [Air Pollutants results in increased abundance of Particulate Matter] which results in increased expression of ERLN mRNA (PMID 29883952)
- [Vehicle Emissions results in increased abundance of Particulate Matter] which results in increased expression of ERMN mRNA (PMID 34429070)
- [Vehicle Emissions results in increased abundance of Particulate Matter] which results in increased expression of ERO1A mRNA (PMID 31568751)
- [Particulate Matter results in increased abundance of Nitrates] which results in increased expression of ERP29 mRNA (PMID 35964746)
- [Air Pollutants results in increased abundance of Particulate Matter] which results in decreased expression of ERRFI1 mRNA (PMID 32780721)
- [Air Pollutants results in increased abundance of Particulate Matter] which results in increased expression of ERRFI1 mRNA (PMID 36008994)
- [Particulate Matter results in increased abundance of Nitrates] which results in increased expression of ESAM mRNA (PMID 35964746)
- [Air Pollutants results in increased abundance of Particulate Matter] which results in decreased expression of ESCO2 mRNA (PMID 36008994)
- [Air Pollutants results in increased abundance of Particulate Matter] which results in increased expression of ESCO2 mRNA (PMID 29883952)
- [Air Pollutants results in increased abundance of Particulate Matter] which results in increased expression of ESD mRNA (PMID 30682754)
- [Particulate Matter results in increased abundance of Nitrates] which results in increased expression of ESD mRNA (PMID 35964746)
- [Air Pollutants results in increased abundance of Particulate Matter] which results in decreased expression of ESPL1 mRNA (PMID 36008994)
- [[Ozone results in increased oxidation of Particulate Matter] which results in increased chemical synthesis of Aerosols] which results in decreased expression of ESR1 mRNA (PMID 25361045)
- [Particulate Matter results in increased abundance of Nitrates] which results in increased expression of ESRRA mRNA (PMID 35964746)
- [Particulate Matter results in increased abundance of Nitrates] which results in increased expression of ESS2 mRNA (PMID 35964746)
- [Particulate Matter results in increased abundance of Nitrates] which results in increased expression of ETFA mRNA (PMID 35964746)
- [Particulate Matter results in increased abundance of Nitrates] which results in increased expression of ETHE1 mRNA (PMID 35964746)
- [Air Pollutants results in increased abundance of Particulate Matter] which results in increased expression of ETS2 mRNA (PMID 36008994)
- [Vehicle Emissions results in increased abundance of Particulate Matter] which results in decreased expression of ETV1 mRNA (PMID 36246901)
- [Vehicle Emissions results in increased abundance of Particulate Matter] which affects the expression of ETV4 mRNA (PMID 30975218)
- [Soot results in increased abundance of Particulate Matter] which results in decreased expression of EVA1A mRNA (PMID 37981204)
- [Air Pollutants results in increased abundance of Particulate Matter] which results in increased expression of EVI2A mRNA (PMID 32579111)
- [Particulate Matter results in increased abundance of Nitrates] which results in increased expression of EWSR1 mRNA (PMID 35964746)
- [Air Pollutants results in increased abundance of Particulate Matter] which results in decreased expression of EXO1 mRNA (PMID 36008994)
- [Vehicle Emissions results in increased abundance of Particulate Matter] which results in increased expression of EXOC3L mRNA (PMID 36246901)
- [Particulate Matter results in increased abundance of Nitrates] which results in increased expression of EXOC6 mRNA (PMID 35964746)
- [Particulate Matter results in increased abundance of Nitrates] which results in increased expression of EXOSC10 mRNA (PMID 35964746)
- [Particulate Matter results in increased abundance of Nitrates] which results in increased expression of EXOSC3 mRNA (PMID 35964746)
- [Particulate Matter results in increased abundance of Nitrates] which results in increased expression of EXOSC4 mRNA (PMID 35964746)
- [Air Pollutants results in increased abundance of Particulate Matter] which results in increased expression of EXOSC7 mRNA (PMID 29883952)
- [Particulate Matter results in increased abundance of Nitrates] which results in increased expression of EXOSC7 mRNA (PMID 35964746)
- [Air Pollutants results in increased abundance of Particulate Matter] which results in increased expression of EXTL1 mRNA (PMID 32579111)
- [Air Pollutants results in increased abundance of Particulate Matter] which results in increased expression of EYA3 mRNA (PMID 32579111)
- [Vehicle Emissions results in increased abundance of Particulate Matter] which results in increased expression of EYA4 mRNA (PMID 34429070)
- [Air Pollutants results in increased abundance of Particulate Matter] which results in increased expression of EZH1 mRNA (PMID 32579111)
- [Particulate Matter results in increased abundance of Nitrates] which results in increased expression of EZH1 mRNA (PMID 35964746)
- Acetylcysteine inhibits the reaction [[Vehicle Emissions results in increased abundance of Particulate Matter] which results in decreased expression of EZH2 protein] (PMID 31551408)
- [Vehicle Emissions results in increased abundance of Particulate Matter] which results in decreased expression of EZH2 protein (PMID 31551408)
- [Particulate Matter results in increased abundance of Nitrates] which results in increased expression of EZR mRNA (PMID 35964746)
- [Particulate Matter results in increased abundance of Nitrates] which results in increased expression of F13A1 mRNA (PMID 35964746)
- Particulate Matter promotes the reaction [SERPINC1 protein binds to F2 protein] (PMID 34426376)
- [Air Pollutants results in increased abundance of Particulate Matter] which results in increased expression of F2R mRNA (PMID 34356074)
- [Particulate Matter results in increased abundance of Nitrates] which results in increased expression of F2RL2 mRNA (PMID 35964746)
- [Air Pollutants results in increased abundance of Particulate Matter] which results in increased expression of F3 mRNA (PMID 32780721, 36008994)
- [Air Pollutants results in increased abundance of Particulate Matter] which results in increased expression of F5 mRNA (PMID 32579111)
- [Air Pollutants results in increased abundance of Particulate Matter] which results in decreased expression of F9 mRNA (PMID 32579111)
- [Air Pollutants results in increased abundance of Particulate Matter] which results in increased expression of FAAH mRNA (PMID 32579111)
- [Particulate Matter results in increased abundance of Nitrates] which results in increased expression of FAAP20 mRNA (PMID 35964746)
- [Air Pollutants results in increased abundance of Particulate Matter] which results in decreased expression of FABP3 mRNA (PMID 34416640)
- [Vehicle Emissions results in increased abundance of Particulate Matter] which results in decreased expression of FABP4 mRNA (PMID 31568751)
- [Vehicle Emissions results in increased abundance of Particulate Matter] which results in increased expression of FABP4 mRNA (PMID 31568751)
- [Air Pollutants results in increased abundance of Particulate Matter] which results in decreased expression of FABP5 mRNA (PMID 36858098)
- [Air Pollutants results in increased abundance of Particulate Matter] which results in increased expression of FABP5 mRNA (PMID 32579111)
- [FABP6 gene mutant form affects the susceptibility to Particulate Matter] which results in increased expression of FABP6 mRNA (PMID 21222557, 21222557)
- [Air Pollutants results in increased abundance of Particulate Matter] which results in increased expression of FABP7 mRNA (PMID 32579111)
- [Air Pollutants results in increased abundance of Particulate Matter] which results in increased expression of FADD mRNA (PMID 20932730)
- Polyphenols inhibits the reaction [[Air Pollutants results in increased abundance of Particulate Matter] which results in increased expression of FADD mRNA] (PMID 20932730)
- [Vehicle Emissions results in increased abundance of Particulate Matter] which results in increased expression of FADS2B mRNA (PMID 34609516)
- [Air Pollutants results in increased abundance of Particulate Matter] which results in increased expression of FAIM2 mRNA (PMID 32579111)
- [Air Pollutants results in increased abundance of Particulate Matter] which results in decreased expression of FAM107A mRNA (PMID 39002939)
- [Particulate Matter results in increased abundance of Nitrates] which results in increased expression of FAM111A mRNA (PMID 35964746)
- [Air Pollutants results in increased abundance of Particulate Matter] which results in increased expression of FAM120AOS mRNA (PMID 32579111)
- [Particulate Matter results in increased abundance of Nitrates] which results in increased expression of FAM13B mRNA (PMID 35964746)
- [Particulate Matter results in increased abundance of Nitrates] which results in increased expression of FAM149B mRNA (PMID 35964746)
- [Air Pollutants results in increased abundance of Particulate Matter] which results in increased expression of FAM161B mRNA (PMID 29883952)
- [Air Pollutants results in increased abundance of Particulate Matter] which results in increased expression of FAM163B mRNA (PMID 32579111)
- [Air Pollutants results in increased abundance of Particulate Matter] which results in decreased expression of FAM167B mRNA (PMID 34356074)
- [Air Pollutants results in increased abundance of Particulate Matter] which results in increased expression of FAM168B mRNA (PMID 32579111)
- [Particulate Matter results in increased abundance of Nitrates] which results in increased expression of FAM168B mRNA (PMID 35964746)
- [Air Pollutants results in increased abundance of Particulate Matter] which results in increased expression of FAM171A1 mRNA (PMID 29883952)
- [Air Pollutants results in increased abundance of Particulate Matter] which results in increased expression of FAM174A mRNA (PMID 32579111)
- [Particulate Matter results in increased abundance of Nitrates] which results in increased expression of FAM174B mRNA (PMID 35964746)
- [Air Pollutants results in increased abundance of Particulate Matter] which results in increased expression of FAM174C mRNA (PMID 32579111)
- [Particulate Matter results in increased abundance of Nitrates] which results in increased expression of FAM174C mRNA (PMID 35964746)
- [Air Pollutants results in increased abundance of Particulate Matter] which results in increased expression of FAM193A mRNA (PMID 32579111)
- [Air Pollutants results in increased abundance of Particulate Matter] which results in decreased expression of FAM193B mRNA (PMID 29883952)
- [Air Pollutants results in increased abundance of Particulate Matter] which results in increased expression of FAM219A mRNA (PMID 32579111)
- [Particulate Matter results in increased abundance of Nitrates] which results in increased expression of FAM219B mRNA (PMID 35964746)
- [Air Pollutants results in increased abundance of Particulate Matter] which results in increased expression of FAM234B mRNA (PMID 32579111)
- [Air Pollutants results in increased abundance of Particulate Matter] which results in increased expression of FAM32A mRNA (PMID 32579111)
- [Particulate Matter results in increased abundance of Nitrates] which results in increased expression of FAM3A mRNA (PMID 35964746)
- [Air Pollutants results in increased abundance of Particulate Matter] which results in increased expression of FAM3B mRNA (PMID 32846909)
- [Particulate Matter results in increased abundance of Nitrates] which results in increased expression of FAM3C mRNA (PMID 35964746)
- [Particulate Matter results in increased abundance of Nitrates] which results in increased expression of FAM43A mRNA (PMID 35964746)
- [Particulate Matter results in increased abundance of Nitrates] which results in increased expression of FAM50A mRNA (PMID 35964746)
- [Air Pollutants results in increased abundance of Particulate Matter] which results in increased expression of FAM53B mRNA (PMID 32579111)
- [Air Pollutants results in increased abundance of Particulate Matter] which results in increased expression of FAM53C mRNA (PMID 32579111)
- [Air Pollutants results in increased abundance of Particulate Matter] which results in increased expression of FAM76B mRNA (PMID 29883952)
- [Air Pollutants results in increased abundance of Particulate Matter] which results in decreased expression of FAM78A mRNA (PMID 36008994)
- [Air Pollutants results in increased abundance of Particulate Matter] which results in increased expression of FAM78A mRNA (PMID 32579111)
- [Air Pollutants results in increased abundance of Particulate Matter] which results in decreased expression of FAM83D mRNA (PMID 36008994)
- [Air Pollutants results in increased abundance of Particulate Matter] which results in decreased expression of FAM98A mRNA (PMID 29883952)
- [Particulate Matter results in increased abundance of Nitrates] which results in increased expression of FAM98B mRNA (PMID 35964746)
- [Air Pollutants results in increased abundance of Particulate Matter] which results in increased expression of FANCA mRNA (PMID 34356074)
- [Air Pollutants results in increased abundance of Particulate Matter] which results in decreased expression of FANCD2 mRNA (PMID 36008994)
- [Air Pollutants results in increased abundance of Particulate Matter] which results in decreased expression of FANCI mRNA (PMID 36008994)
